Caption: The red solid arrow lines denote TCA cycle key steps and the green ones denote key steps of glyoxylate pathway. The black ★ and longitudinal double ★ respectively denote the expression is significant (FDR ≤ 0.05 and |log2FC| ≥ 1) and extremely significant (FDR ≤ 0.01 and |log2FC| ≥ 2) differences with comparing to 0.8 V. Name of enzyme: EC:1.2.1.2, formate dehydrogenase; EC:4.2.1.3, aconitatehydratase; EC:2.3.3.9, malate synthase; EC:6.2.1.5, succinyl-CoA synthetase; EC: 2.3.1.61, 2-oxoglutarate dehydrogenase E2 component; EC: 1.2.4.2, 2, 2-oxoglutarate dehydrogenase E1 component. Abbreviations: CIT, citrate; ICT, isocitrate; OXO, 2-ketoglutarate; SUC, succinate; FUM, fumarate; MAL, malate; OAA, oxaloacetate.
Paper: Electron acceptor redox potential globally regulates transcriptomic profiling in Shewanella decolorationis S12. Yingli Lian, et al. Sci Rep. 2016;6:31143. PMC4977559, F3
Pathway figure: Electron acceptor redox potential globally regulates transcriptomic profiling in Shewanella decolorationis S12
